MNXR188439: Methylmalonate-semialdehyde dehydrogenase (propanol)

Reaction: NADH + propanoyl-CoA + H(+) = CoA + propanal + NAD(+)
Mass and charge balanced.
Compounds:
- NADH (MNXM10; chebi:57945), C21H27N7O14P2, charge -2, SMILES NC(=O)C1=CN([C@@H]2O[C@H](COP(=O)([O-])OP(=O)([O-])OC[C@H]3O[C@@H](N4C=NC5=C4N=CN=C5N)[C@H](O)[C@@H]3O)[C@@H](O)[C@H]2O)C=CC1
- propanoyl-CoA (MNXM1364266; chebi:57392), C24H36N7O17P3S, charge -4, SMILES CCC(=O)SCCNC(=O)CCNC(=O)[C@H](O)C(C)(C)COP(=O)([O-])OP(=O)([O-])OC[C@H]1O[C@@H](N2C=NC3=C2N=CN=C3N)[C@H](O)[C@@H]1OP(=O)([O-])[O-]
- H(+) (MNXM1; mnx:PROTON), H, charge 1, SMILES [H+]
- CoA (MNXM727276; chebi:57287), C21H32N7O16P3S, charge -4, SMILES CC(C)(COP(=O)([O-])OP(=O)([O-])OC[C@H]1O[C@@H](N2C=NC3=C2N=CN=C3N)[C@H](O)[C@@H]1OP(=O)([O-])[O-])[C@@H](O)C(=O)NCCC(=O)NCCS
- propanal (MNXM821; chebi:17153), C3H6O, charge 0, SMILES CCC=O
- NAD(+) (MNXM8; chebi:57540), C21H26N7O14P2, charge -1, SMILES NC(=O)C1=CC=C[N+]([C@@H]2O[C@H](COP(=O)([O-])OP(=O)([O-])OC[C@H]3O[C@@H](N4C=NC5=C4N=CN=C5N)[C@H](O)[C@@H]3O)[C@@H](O)[C@H]2O)=C1
EC numbers: 1.2.1.-; 1.2.1.10 (acetaldehyde dehydrogenase (acetylating)); 1.2.1.57 (butanal dehydrogenase); 1.2.1.87 (propanal dehydrogenase (CoA-propanoylating))

The same reaction in each source database:
- BiGG MMSAD2 (Methylmalonate-semialdehyde dehydrogenase (propanol)): H+ + Nicotinamide adenine dinucleotide - reduced + Propanoyl-CoA = Coenzyme A + Nicotinamide adenine dinucleotide + Propanal
- KEGG R09097 (propanal:NAD+ oxidoreductase (CoA-propanoylating)): Propanal + NAD+ + CoA <=> Propanoyl-CoA + NADH + H+
- MetaCyc RXN-12736 (propanal dehydrogenase (acetylating)): 1-propanal + coenzyme A + NAD+ <=> propanoyl-CoA + NADH + H+
- Rhea 36027: propanal + NAD(+) + CoA = propanoyl-CoA + NADH + H(+)
- SABIO-RK 10853: NAD+ + Coenzyme A + Propanal = NADH + H+ + Propanoyl-CoA
- ModelSEED rxn09944 (propanal:NAD+ oxidoreductase (CoA-acylating); R09097; methylmalonate-semialdehyde dehydrogenase (propanol); propanal dehydrogenase (acetylating); propanal:NAD+ oxidoreductase (CoA-propanoylating)): NAD + CoA + Propanal = NADH + H+ + Propionyl-CoA
- VMH MMSAD2: Nicotinamide adenine dinucleotide + Propanal + Coenzyme A => h + Nicotinamide adenine dinucleotide - reduced + Propanoyl-CoA
